Reaction: (9Z,12Z)-(11S)-11-Hydroperoxyoctadeca-9,12-dienoate <-> (9Z,11E)-(13R)-13-Hydroperoxyoctadeca-9,11-dienoate (SABIO-RK)

Gaeumannomyces graminis: linoleate 11-lipoxygenase (EC 1.13.11.45).
  (9Z,12Z)-(11S)-11-Hydroperoxyoctadeca-9,12-dienoate => (9Z,11E)-(13R)-13-Hydroperoxyoctadeca-9,11-dienoate; pH 7.3, 25 °C; Vmax 0.000125 mol s^-1 g^-1, kcat 9.1 s^-1, Km((9Z,12Z)-(11S)-11-Hydroperoxyoctadeca-9,12-dienoate) 8.1e-06 M, concentration(unknown compound) 2e-08 M